Automatic matches of the figure's words to Homo sapiens gene names (unchecked): RYK, PTK7, DAAM1, RAC1, RHOA, CDC42

Caption: An overview of non-canonical Wnt signaling pathway. Non-canonical Wnt signaling is divided into Wnt/PCP and Wnt/Ca2+ pathways. In Wnt/PCP, Wnt ligand-binding receptor proteins trigger the activation of the ROCK and JNK downstream kinases, allowing cytoskeletal reorganization. In Wnt/Ca2+, non-canonical Wnt signaling increases the intracellular levels of DAG and IP3 by recruiting DVL, stimulates the intracellular Ca2+ release and activates downstream PKC, CaN and CaMKII, thereby regulating intracellular calcium fluxes and downstream calcium-dependent cytoskeletal and/or transcriptional responses.Abbreviations: ROCK, Rho-associated kinase; JNK, c-Jun N-terminal kinase; PLC, phospholipase C; PIP2, phosphatidylinositol 4,5-bisphosphate; DAG, diacylglycerol; IP3, inositol 1,4,5-triphosphate; PKC, protein kinase C; CAN, calcineurin; CaMKII, Ca2+/calmodulin-dependent protein kinase II; DAAM1, the formin protein dishevelled-associated activator of morphogenesis 1; RHOA, Ras homolog family member A; RAC1, Ras-related C3 botulinum toxin substrate 1; AP1, activator protein-1; CDC42, Cell division cycle protein 42; NFAT, nuclear factor of activated T cells.
Paper: New Advances in Canonical Wnt/β-Catenin Signaling in Cancer. Xiaolan Wen, et al. Cancer Manag Res. 2020;12:6987-6998. PMC7418153, F2
Pathway figure: An overview of non-canonical Wnt signaling pathway
